A KEGG ortholog group

## Pathways
- Lysosome (map04142)
- Endocytosis (map04144)
- Synaptic vesicle cycle (map04721)
- Endocrine and other factor-regulated calcium reabsorption (map04961)
- Huntington disease (map05016)
- Bacterial invasion of epithelial cells (map05100)

## Functional classification
- KEGG Orthology (KO) > Brite Hierarchies > Protein families: genetic information processing > Membrane trafficking
- KEGG Orthology (KO) > Brite Hierarchies > Protein families: signaling and cellular processes > Exosome
- Membrane trafficking > Endocytosis > Clathrin-mediated endocytosis > Clathrin
- Exosome > Exosomal proteins > Exosomal proteins of hepatic cells

This ortholog is clathrin light chain A.
KEGG ortholog K04644
Symbol: CLTA, LCA

## Genes in model organisms
- Homo sapiens (human): CLTA
- Mus musculus (house mouse): Clta
- Rattus norvegicus (rat): Clta
- Danio rerio (zebrafish): clta

## Cross-references
- GO: 0032050

## References
- Jackson AP and Parham P. Structure of human clathrin light chains. Conservation of light chain polymorphism in three mammalian species. J Biol Chem 263:16688-95 (1988) PMID:3267234
- Poupon V et al. Clathrin light chains function in mannose phosphate receptor trafficking via regulation of actin assembly. Proc Natl Acad Sci U S A 105:168-73 (2008) doi:10.1073/pnas.0707269105
